# Alcohol Related Birth Defect
Organism: Homo sapiens
Source: DisGeNet, disease

Members (4):
BPIFA1, CAT, NOS1, NTRK2